RHEA:18909: chlorophenol O-methyltransferase

Enzyme classification: EC 2.1.1.136, chlorophenol O-methyltransferase
Equation: 2,4,6-trichlorophenol + S-adenosyl-L-methionine = 2,4,6-trichloroanisole + S-adenosyl-L-homocysteine
Left side:
- 2,4,6-trichlorophenol [2,4,6-trichlorophenolate]: CHEBI:140426; formula C6H2Cl3O, charge -1; SMILES [O-]c1c(Cl)cc(Cl)cc1Cl
- S-adenosyl-L-methionine [S-adenosyl-L-methionine zwitterion]: CHEBI:59789; formula C15H23N6O5S, charge 1; SMILES C[S+](CC[C@H]([NH3+])C(=O)[O-])C[C@H]1O[C@@H](n2cnc3c(N)ncnc32)[C@H](O)[C@@H]1O
Right side:
- 2,4,6-trichloroanisole: CHEBI:19333; formula C7H5Cl3O, charge 0; SMILES COc1c(Cl)cc(Cl)cc1Cl
- S-adenosyl-L-homocysteine [S-adenosyl-L-homocysteine zwitterion]: CHEBI:57856; formula C14H20N6O5S, charge 0; SMILES Nc1ncnc2c1ncn2[C@@H]1O[C@H](CSCC[C@H]([NH3+])C(=O)[O-])[C@@H](O)[C@H]1O
Reaction SMILES (left to right): [O-]C1=C(Cl)C=C(Cl)C=C1Cl.C[S+](CC[C@H]([NH3+])C(=O)[O-])C[C@H]1O[C@@H](N2C=NC3=C2N=CN=C3N)[C@H](O)[C@@H]1O>>COC1=C(Cl)C=C(Cl)C=C1Cl.NC1=NC=NC2=C1N=CN2[C@@H]1O[C@H](CSCC[C@H]([NH3+])C(=O)[O-])[C@@H](O)[C@H]1O
Status: approved, chemically balanced.
Gene Ontology function: GO:0030790 chlorophenol O-methyltransferase activity
Cross-references: MetaCyc 2.1.1.136-RXN; KEGG R05754

Enzymes curated in Swiss-Prot (1 proteins, 1 organisms):
- Trichoderma longibrachiatum: cmt1, Chlorophenol O-methyltransferase (D3H5H5; experimental; PMID:12957890)

Literature: PMID:12450804, PMID:12957890, PMID:20144725
